MNXR115480: reaction in the MetaNetX namespace

Reaction: a factor IX (MNXM11538) + H2O (WATER) = a factor IXa (MNXM11539)
Not balanced or not checked.
Compounds:
- a factor IX (MNXM11538; metacycM:Factor-IX)
- H2O (WATER; mnx:WATER), H2O, charge 0, SMILES [H]O[H]
- a factor IXa (MNXM11539; metacycM:Factor-IXa)
EC numbers: 3.4.21.27 (coagulation factor XIa); 3.4.24.58 (russellysin)

The same reaction in each source database:
- MetaCyc 3.4.21.27-RXN: H2O + a factor IX => a factor IXa
- MetaCyc RXN-10791: H2O + a factor IX => a factor IXa
- ModelSEED rxn45116: H2O + Factor-IX = Factor-IXa
